Regulon: MleR regulon
Organism: Lactococcus lactis subsp. cremoris SK11
Source: RegPrecise 3
Regulator type: Transcription factor
Regulation mode: activator
Size: 1 genes in 1 operons
Method: comparative genomics reconstruction; positions are relative to the first gene's start codon
Biological process: Malate utilization
Effector: L-malate
Regulator family: LysR
Regulator locus tag: LACR_0942
Regulog: MleR - Streptococcaceae

Regulated operons:
- mleR. Site: ATAAATATTACTTAT at -68 (score 5.3). Genes: mleR (LACR_0942): Malate utilization transcrtional regulator MleR, LysR family.
